MNXR107738: Hg:NADP+ oxidoreductase

Reaction: Hg(2+) + NADPH = H(+) + Hg + NADP(+)
Mass and charge balanced.
Compounds:
- Hg(2+) (MNXM1562; chebi:16793), Hg, charge 2, SMILES [Hg+2]
- NADPH (MNXM738702; chebi:57783), C21H26N7O17P3, charge -4, SMILES NC(=O)C1=CN([C@@H]2O[C@H](COP(=O)([O-])OP(=O)([O-])OC[C@H]3O[C@@H](N4C=NC5=C4N=CN=C5N)[C@H](OP(=O)([O-])[O-])[C@@H]3O)[C@@H](O)[C@H]2O)C=CC1
- H(+) (MNXM1; mnx:PROTON), H, charge 1, SMILES [H+]
- Hg (MNXM4041; chebi:16170), Hg, charge 0, SMILES [Hg]
- NADP(+) (MNXM5; chebi:58349), C21H25N7O17P3, charge -3, SMILES NC(=O)C1=CC=C[N+]([C@@H]2O[C@H](COP(=O)([O-])OP(=O)([O-])OC[C@H]3O[C@@H](N4C=NC5=C4N=CN=C5N)[C@H](OP(=O)([O-])[O-])[C@@H]3O)[C@@H](O)[C@H]2O)=C1
EC numbers: 1.16.1.1 (mercury(II) reductase)

The same reaction in each source database:
- KEGG R02807 (Hg:NADP+ oxidoreductase): Hg + NADP+ + H+ <=> Mercury(2+) + NADPH
- MetaCyc MERCURY-II-REDUCTASE-RXN: Hg0 + NADP+ + H+ <= Hg2+ + NADPH
- Rhea 23856: Hg + NADP(+) + H(+) = Hg(2+) + NADPH
- ModelSEED rxn02021 (Hg:NADP+ oxidoreductase; R02807; mer A; mercurate(II) reductase; mercuric ion reductase; mercuric reductase; mercury reductase; mercury(II) reductase; reduced NADP:mercuric ion oxidoreductase): NADP + H+ + Hg = NADPH + Hg2+
